Organism: Homo sapiens
Assembly: Heterotetramer

Components:
- RBX1 (E3 ubiquitin-protein ligase RBX1, UniProt P62877), 1 copy
- CUL4A (Cullin-4A, UniProt Q13619), 1 copy
- DDB1 (DNA damage-binding protein 1, UniProt Q16531), 1 copy
- DCAF10 (DDB1- and CUL4-associated factor 10, UniProt Q5QP82), 1 copy

EC: 2.3.2.27
Reactome: R-HSA-976118
Evidence: biological system reconstruction evidence based on inference from background scientific knowledge used in manual assertion (ECO:0005547)
References: PMID 16949367, PMID 33898171

Complex: CRL4-DCAF10 E3 ubiquitin ligase complex, CUL4A variant
Complex Portal accession: CPX-2817
Also called: CRL4(DCAF10) complex

E3 ubiquitin ligase which catalyzes the transfer of ubiquitin from an E2 enzyme to a substrate bound to a substrate receptor DCAF10. The complex is active in the activation of the caspase‐dependent apoptosis pathway through the ubiquitination and subsequent degradation of BCL-2 family member MCL1 (Q07820).

Properties: The cullin protein (CUL4A/B) acts as an assembly factor that provides a scaffold for assembly of a RING box-domain protein (RBX1), the adaptor protein (DDB1) and a substrate receptor known as a DCAFs (DDB1 and Cullin4-Associated Factor) recruited by DDB1 which in turn recognize specific substrate proteins for ubiquitination. DDB1 uses one of its three beta-propeller domains to anchor to the N-terminal region of CUL4 whilst the other two form an interwoven double-propeller U-shaped fold which provide a binding surface for DCAF proteins.

Gene Ontology: ubiquitin binding (GO:0043130); ubiquitin protein ligase activity (GO:0061630); regulation of apoptotic process (GO:0042981); Cul4A-RING E3 ubiquitin ligase complex (GO:0031464)